Text mining of the figure suggests these Homo sapiens genes: TEC, GART, TNF, TRADD, MKKS, MAX, APP
Text mining of the figure suggests these Mus musculus genes: Tec, Gart, Tnf, Tradd, Mkks, Max, da, App

Caption: MAPK signaling pathway (KEGG). Red nodes represent the targets regulated by ZJP in UC.
Paper: Based on Network Pharmacology to Explore the Potential Bioactive Compounds and Mechanisms of Zuojin Pill for the Treatment of Ulcerative Colitis. Ying Wei, et al. Evid Based Complement Alternat Med. 2021;2021:7567025. PMC8416371, F9
Pathway figure: Based on Network Pharmacology to Explore the Potential Bioactive Compounds and Mechanisms of Zuojin Pill for the Treatment of Ulcerative Colitis
